4-Guanidinobutanoate (cpd00762) in ModelSEED biochemistry

formula C5H11N3O2, charge 0, mass 145.0; SMILES NC(=[NH2+])NCCCC(=O)[O-]; InChIKey TUHVEAJXIMEOSA-UHFFFAOYSA-N

Synonyms: 4-Guanidinobutyric acid; 4-guanidinobutyrate; 4-guanidinobutyric acid; 4-guanido-butyrate; 4-{[amino(iminio)methyl]amino}butanoate; gamma-guanidinobutyrate

KEGG C01035; MetaCyc CPD-592; ChEBI 57486; BiGG 4gudbutn

Formed in:
- L-Arginine + GABA <=> Ornithine + 4-Guanidinobutanoate (rxn01461, EC 2.1.4.1)
- H2O + NAD + 4-Guanidinobutanal => NADH + 2 H+ + 4-Guanidinobutanoate (rxn02273, EC 1.2.1.54)
- H2O + 4-Guanidinobutanamide <=> NH3 + 4-Guanidinobutanoate (rxn02275, EC 3.5.1.4)
- 4-Guanidinobutanoate [outside] <=> 4-Guanidinobutanoate [inside] (rxn12407)
- H2O + 4-Guanidinobutanal + Acceptor <=> H+ + 4-Guanidinobutanoate + Donor-H2 (rxn47250)
Consumed in:
- H2O + 4-Guanidinobutanoate => Urea + GABA (rxn01462, EC 3.5.3.7)
- ATP + CoA + 4-Guanidinobutanoate <=> ADP + Phosphate + 4-guanidinobutanoyl-CoA (rxn59041)